MNXR115484: complement C4b inactivator

Reaction: complement component protein C4c (MNXM16451) + complement component protein C4d (MNXM16453) = complement component protein C4b (MNXM8359) + H2O (WATER)
Not balanced or not checked.
Compounds:
- complement component protein C4c (MNXM16451; metacycM:C4c-Proteins)
- complement component protein C4d (MNXM16453; metacycM:C4d-Proteins)
- complement component protein C4b (MNXM8359; metacycM:C4b-Proteins)
- H2O (WATER; mnx:WATER), H2O, charge 0, SMILES [H]O[H]
EC numbers: 3.4.21.45 (complement factor I)

The same reaction in each source database:
- MetaCyc 3.4.21.45-RXN: complement component protein C4b + H2O => complement component protein C4c + complement component protein C4d
- ModelSEED rxn18096 (complement C4b inactivator; 3.4.21.45-RXN.c; C3b inactivator; C3b/C4b inactivator; C3bINA; complement C3b inactivator; complement C3b/C4b inactivator; complement C4bi; complement component C3b inactivator; complement factor I; conglutinogen-activating factor C; factor I): H2O + C4b-Proteins = C4c-Proteins + C4d-Proteins
